Agonism, Retinoic acid receptor leads to Altered expression of cell cycle genes
Key event relationship 3109, AOP-Wiki
Upstream event: Agonism, Retinoic acid receptor
Downstream event: Altered expression of cell cycle genes

Part of:
- Retinoic acid receptor agonism during neurodevelopment leading to impaired learning and memory (AOP 520)
- Retinoic acid receptor agonism during neurodevelopment leading to microcephaly (AOP 523)

Description:
Retinoic acid receptors (RARs) can function as ligand-dependent transcriptional regulators of target genes involved in cellular differentiation, proliferation and apoptosis (Gudas and Wagner 2011; Noy 2010), and therefore play crucial roles in a multitude of biological processes, such as embryonic and fetal development, including cardiovascular, respiratory and CNS development, reproduction and immunity (reviewed in Mark et al., 2009; McCaffery and Dräger 2000; Clagett-Dame and Knutson 2011; Damdimopoulou 2019; Erkelens and Mebius 2017).
The repertoire of target genes that can be regulated by RARs is cell-specific and additionally depends on the presence of receptor ligands (Delacroix et al., 2010; Mahony et al., 2011). Several genes regulated by RARs, including those within the retinoid pathway such as Rarb, Crbp1/2 (Rbp1/2), Crabp1/2, and Cyp26a1, have been identified (reviewed in Balmer and Blomhoff, 2002). Additionally, members of the Hox gene family, such as Hoxa1, Hoxb1, Hoxb4, and Hoxd4, contain RAREs, with demonstrated in vivo functionality (reviewed in Glover et al., 2006).
Retinoic acid (RA) regulation of the cell cycle and related genes has been studied in various cancer cells, where RA is able to induce cell cycle arrest and apoptosis (Lotan et al., 1978; Thiele et al., 1985; Mangiarotti et al., 1998; Hsu et al., 2000; Dimberg et al., 2002; Chen and Ross, 2004; Donato et al., 2007; Lin et al., 2014; Zhang et al., 2014). Likewise, RA has been shown to promote cell cycle exit and differentiation of mouse pluripotent (Kim et al., 2009), as well as various multipotent cells such as mouse embryonic palatal mesenchymal (MEPM) cells (Yu et al., 2005), mouse and human hemogenic endothelial cells (Qiu et al., 2020), mouse and human neural progenitor cells (Wohl and Weiss, 1998; Koch et al., manuscript in preparation; Culbreth et al., 2012).

Weight of evidence:
Cell cycle genes regulated directly or indirectly by RA, the endogenous RAR agonist, include cyclins (e.g. cyclins A1, B1, B2, C, E, E1, E2, D1, D2, D3), cyclin-dependent kinases (e.g. CDK2, CDK4, CDK5, CDK6, CDK10, CDK14, CDK18, CDK19) and cyclin-dependent kinase inhibitors (e.g. CDKN1A, CDKN2A, CDKN1B, CDKN1C, CDKN2C) (Duffy et al., 2017; Li et al., 2003; Wang et al., 2017; Donato et al., 2007; Delacroix et al., 2010; Terranova et al., 2015).

References:
1. Gudas LJ, Wagner JA. Retinoids regulate stem cell differentiation. J Cell Physiol. 2011;226(2):322-30.
2. Noy N. Between death and survival: retinoic acid in regulation of apoptosis. Annu Rev Nutr. 2010;30:201-17.
3. Mark M, Ghyselinck NB, Chambon P. Function of retinoic acid receptors during embryonic development. Nucl Recept Signal. 2009;7:e002.
4. Clagett-Dame M, Knutson D. Vitamin A in reproduction and development. Nutrients. 2011;3(4):385-428.
5. Damdimopoulou P, Chiang C, Flaws JA. Retinoic acid signaling in ovarian folliculogenesis and steroidogenesis. Reprod Toxicol. 2019;87:32-41.
6. Erkelens MN, Mebius RE. Retinoic Acid and Immune Homeostasis: A Balancing Act. Trends Immunol. 2017;38(3):168-80.
7. Delacroix L, Moutier E, Altobelli G, Legras S, Poch O, Choukrallah MA, et al. Cell-specific interaction of retinoic acid receptors with target genes in mouse embryonic fibroblasts and embryonic stem cells. Mol Cell Biol. 2010;30(1):231-44.
8. Mahony S, Mazzoni EO, McCuine S, Young RA, Wichterle H, Gifford DK. Ligand-dependent dynamics of retinoic acid receptor binding during early neurogenesis. Genome Biol. 2011;12(1):R2.
9. Balmer JE, Blomhoff R. Gene expression regulation by retinoic acid. J Lipid Res. 2002;43(11):1773-808.
10. Glover JC, Renaud JS, Rijli FM. Retinoic acid and hindbrain patterning. J Neurobiol. 2006;66(7):705-25.
11. Lotan R, Giotta G, Nork E, Nicolson GL. Characterization of the inhibitory effects of retinoids on the in vitro growth of two malignant murine melanomas. J Natl Cancer Inst. 1978;60(5):1035-41.
12. Thiele CJ, Reynolds CP, Israel MA. Decreased expression of N-myc precedes retinoic acid-induced morphological differentiation of human neuroblastoma. Nature. 1985;313(6001):404-6.
13. Mangiarotti R, Danova M, Alberici R, Pellicciari C. All-trans retinoic acid (ATRA)-induced apoptosis is preceded by G1 arrest in human MCF-7 breast cancer cells. Br J Cancer. 1998;77(2):186-91.
14. Hsu SL, Hsu JW, Liu MC, Chen LY, Chang CD. Retinoic acid-mediated G1 arrest is associated with induction of p27(Kip1) and inhibition of cyclin-dependent kinase 3 in human lung squamous carcinoma CH27 cells. Exp Cell Res. 2000;258(2):322-31.
15. Dimberg A, Bahram F, Karlberg I, Larsson LG, Nilsson K, Oberg F. Retinoic acid-induced cell cycle arrest of human myeloid cell lines is associated with sequential down-regulation of c-Myc and cyclin E and posttranscriptional up-regulation of p27(Kip1). Blood. 2002;99(6):2199-206.
16. Chen Q, Ross AC. Retinoic acid regulates cell cycle progression and cell differentiation in human monocytic THP-1 cells. Exp Cell Res. 2004;297(1):68-81.
17. Donato LJ, Suh JH, Noy N. Suppression of mammary carcinoma cell growth by retinoic acid: the cell cycle control gene Btg2 is a direct target for retinoic acid receptor signaling. Cancer Res. 2007;67(2):609-15.
18. Lin E, Chen MC, Huang CY, Hsu SL, Huang WJ, Lin MS, et al. All-trans retinoic acid induces DU145 cell cycle arrest through Cdk5 activation. Cell Physiol Biochem. 2014;33(6):1620-30.
19. Zhang ML, Tao Y, Zhou WQ, Ma PC, Cao YP, He CD, et al. All-trans retinoic acid induces cell-cycle arrest in human cutaneous squamous carcinoma cells by inhibiting the mitogen-activated protein kinase-activated protein 1 pathway. Clin Exp Dermatol. 2014;39(3):354-60.
20. Kim M, Habiba A, Doherty JM, Mills JC, Mercer RW, Huettner JE. Regulation of mouse embryonic stem cell neural differentiation by retinoic acid. Dev Biol. 2009;328(2):456-71.
21. Yu Z, Lin J, Xiao Y, Han J, Zhang X, Jia H, et al. Induction of cell-cycle arrest by all-trans retinoic acid in mouse embryonic palatal mesenchymal (MEPM) cells. Toxicol Sci. 2005;83(2):349-54.
22. Qiu J, Nordling S, Vasavada HH, Butcher EC, Hirschi KK. Retinoic Acid Promotes Endothelial Cell Cycle Early G1 State to Enable Human Hemogenic Endothelial Cell Specification. Cell Rep. 2020;33(9):108465.
23. Wohl CA, Weiss S. Retinoic acid enhances neuronal proliferation and astroglial differentiation in cultures of CNS stem cell-derived precursors. J Neurobiol. 1998;37(2):281-90.
24. Culbreth ME, Harrill JA, Freudenrich TM, Mundy WR, Shafer TJ. Comparison of chemical-induced changes in proliferation and apoptosis in human and mouse neuroprogenitor cells. Neurotoxicology. 2012;33(6):1499-510.
25. Duffy DJ, Krstic A, Halasz M, Schwarzl T, Konietzny A, Iljin K, et al. Retinoic acid and TGF-β signalling cooperate to overcome MYCN-induced retinoid resistance. Genome Med. 2017;9(1):15.
26. Li A, Zhu X, Brown B, Craft CM. Gene expression networks underlying retinoic acid-induced differentiation of human retinoblastoma cells. Invest Ophthalmol Vis Sci. 2003;44(3):996-1007.
27. Wang X, Dasari S, Nowakowski GS, Lazaridis KN, Wieben ED, Kadin ME, et al. Retinoic acid receptor alpha drives cell cycle progression and is associated with increased sensitivity to retinoids in T-cell lymphoma. Oncotarget. 2017;8(16):26245-55.
28. Terranova C, Narla ST, Lee YW, Bard J, Parikh A, Stachowiak EK, et al. Global Developmental Gene Programing Involves a Nuclear Form of Fibroblast Growth Factor Receptor-1 (FGFR1). PLoS One. 2015;10(4):e0123380.